Complex: ERAP1-ERAP2 complex
Species: Homo sapiens
Database: CORUM
Functions: antigen processing and presentation
Purification: coimmunoprecipitation
Reference: PMID 15908954

Subunits (2):
- ERAP1 (endoplasmic reticulum aminopeptidase 1): Endoplasmic reticulum aminopeptidase 1
- ERAP2 (endoplasmic reticulum aminopeptidase 2): Endoplasmic reticulum aminopeptidase 2
